A drug

Properties
- Formula: (Fe. (CN)6)3. 4Fe. xH2O

Efficacy
- Antidote

Interactions
- DDI search

Name of this drug: Iron (III) hexacyanoferrate (II)
KEGG drug D09736
Also called: Radiogardase (TN)

Classification
- Therapeutic category of drugs in Japan > 3  Agents affecting metabolism > 39  Other agents affecting metabolism > 392  Antidotes > 3929  Others
- New drug approvals in Japan [br08318.html] > Drugs with new active ingredients

Comment
- see Prussian blue insoluble
- Therapeutic category: 3929
- Product: D09736<JP>

Cross-references
- PubChem: 124490476
